Equation: N-acetyl-alpha-D-galactosaminyl-(1->4)-N-acetyl-alpha-D-galactosaminyl-(1->3)-N,N'-diacetyl-alpha-D-bacillosaminyl-tri-trans,heptacis-undecaprenyl diphosphate + 3 UDP-N-acetyl-alpha-D-galactosamine = [alpha-D-GalNAc-(1->4)]4-alpha-D-GalNAc-(1->3)-alpha-D-diNAcBac-tri-trans,hepta-cis-undecaprenyl diphosphate + 3 UDP + 3 H(+)
Left side:
- N-acetyl-alpha-D-galactosaminyl-(1->4)-N-acetyl-alpha-D-galactosaminyl-(1->3)-N,N'-diacetyl-alpha-D-bacillosaminyl-tri-trans,heptacis-undecaprenyl diphosphate [α-D-GalNAc-(1→4)-α-D-GalNAc-(1→3)-α-D-diNAcBac-tritrans,heptacis-undecaprenyl diphosphate(2−)]: CHEBI:68651; formula C81H132N4O21P2, charge -2; SMILES CC(=O)N[C@H]1[C@@H](O[C@@H]2[C@@H](NC(C)=O)[C@@H](OP(=O)([O-])OP(=O)([O-])OC/C=C(/C)CC/C=C(/C)CC/C=C(/C)CC/C=C(/C)CC/C=C(/C)CC/C=C(/C)CC/C=C(/C)CC/C=C(\C)CC/C=C(\C)CC/C=C(\C)CCC=C(C)C)O[C@H](C)[C@H]2NC(C)=O)O[C@H](CO)[C@H](O[C@H]2O[C@H](CO)[C@H](O)[C@H](O)[C@H]2NC(C)=O)[C@@H]1O
- 3 x UDP-N-acetyl-alpha-D-galactosamine [UDP-N-acetyl-α-D-galactosamine(2−)]: CHEBI:67138; formula C17H25N3O17P2, charge -2; SMILES CC(=O)N[C@H]1[C@@H](OP(=O)([O-])OP(=O)([O-])OC[C@H]2O[C@@H](n3ccc(=O)[nH]c3=O)[C@H](O)[C@@H]2O)O[C@H](CO)[C@H](O)[C@@H]1O
Right side:
- [alpha-D-GalNAc-(1->4)]4-alpha-D-GalNAc-(1->3)-alpha-D-diNAcBac-tri-trans,hepta-cis-undecaprenyl diphosphate [[α-D-GalNAc-(1→4)]4-α-D-GalNAc-(1→3)-α-D-diNAcBac-tritrans,heptacis-undecaprenyl diphosphate(2−)]: CHEBI:68653; formula C105H171N7O36P2, charge -2; SMILES CC(=O)N[C@H]1[C@@H](O[C@@H]2[C@@H](NC(C)=O)[C@@H](OP(=O)([O-])OP(=O)([O-])OC/C=C(/C)CC/C=C(/C)CC/C=C(/C)CC/C=C(/C)CC/C=C(/C)CC/C=C(/C)CC/C=C(/C)CC/C=C(\C)CC/C=C(\C)CC/C=C(\C)CCC=C(C)C)O[C@H](C)[C@H]2NC(C)=O)O[C@H](CO)[C@H](O[C@H]2O[C@H](CO)[C@H](O[C@H]3O[C@H](CO)[C@H](O[C@H]4O[C@H](CO)[C@H](O[C@H]5O[C@H](CO)[C@H](O)[C@H](O)[C@H]5NC(C)=O)[C@H](O)[C@H]4NC(C)=O)[C@H](O)[C@H]3NC(C)=O)[C@H](O)[C@H]2NC(C)=O)[C@@H]1O
- 3 x UDP [UDP(3−)]: CHEBI:58223; formula C9H11N2O12P2, charge -3; SMILES O=c1ccn([C@@H]2O[C@H](COP(=O)([O-])OP(=O)([O-])[O-])[C@@H](O)[C@H]2O)c(=O)[nH]1
- 3 x H(+) [hydron]: CHEBI:15378; formula H, charge 1; SMILES [H+]
Reaction SMILES (left to right): CC(=O)N[C@H]1[C@@H](O[C@@H]2[C@@H](NC(C)=O)[C@@H](OP(=O)([O-])OP(=O)([O-])OC/C=C(/C)CC/C=C(/C)CC/C=C(/C)CC/C=C(/C)CC/C=C(/C)CC/C=C(/C)CC/C=C(/C)CC/C=C(\C)CC/C=C(\C)CC/C=C(\C)CCC=C(C)C)O[C@H](C)[C@H]2NC(C)=O)O[C@H](CO)[C@H](O[C@H]2O[C@H](CO)[C@H](O)[C@H](O)[C@H]2NC(C)=O)[C@@H]1O.CC(=O)N[C@H]1[C@@H](OP(=O)([O-])OP(=O)([O-])OC[C@H]2O[C@@H](N3C=CC(=O)NC3=O)[C@H](O)[C@@H]2O)O[C@H](CO)[C@H](O)[C@@H]1O.CC(=O)N[C@H]1[C@@H](OP(=O)([O-])OP(=O)([O-])OC[C@H]2O[C@@H](N3C=CC(=O)NC3=O)[C@H](O)[C@@H]2O)O[C@H](CO)[C@H](O)[C@@H]1O.CC(=O)N[C@H]1[C@@H](OP(=O)([O-])OP(=O)([O-])OC[C@H]2O[C@@H](N3C=CC(=O)NC3=O)[C@H](O)[C@@H]2O)O[C@H](CO)[C@H](O)[C@@H]1O>>CC(=O)N[C@H]1[C@@H](O[C@@H]2[C@@H](NC(C)=O)[C@@H](OP(=O)([O-])OP(=O)([O-])OC/C=C(/C)CC/C=C(/C)CC/C=C(/C)CC/C=C(/C)CC/C=C(/C)CC/C=C(/C)CC/C=C(/C)CC/C=C(\C)CC/C=C(\C)CC/C=C(\C)CCC=C(C)C)O[C@H](C)[C@H]2NC(C)=O)O[C@H](CO)[C@H](O[C@H]2O[C@H](CO)[C@H](O[C@H]3O[C@H](CO)[C@H](O[C@H]4O[C@H](CO)[C@H](O[C@H]5O[C@H](CO)[C@H](O)[C@H](O)[C@H]5NC(C)=O)[C@H](O)[C@H]4NC(C)=O)[C@H](O)[C@H]3NC(C)=O)[C@H](O)[C@H]2NC(C)=O)[C@@H]1O.O=C1C=CN([C@@H]2O[C@H](COP(=O)([O-])OP(=O)([O-])[O-])[C@@H](O)[C@H]2O)C(=O)N1.O=C1C=CN([C@@H]2O[C@H](COP(=O)([O-])OP(=O)([O-])[O-])[C@@H](O)[C@H]2O)C(=O)N1.O=C1C=CN([C@@H]2O[C@H](COP(=O)([O-])OP(=O)([O-])[O-])[C@@H](O)[C@H]2O)C(=O)N1.[H+].[H+].[H+]
Status: approved, chemically balanced.

Enzymes curated in Swiss-Prot (1 proteins, 1 organisms):
- Campylobacter jejuni subsp. jejuni serotype O:2 (strain ATCC 700819 / NCTC 11168): pglH (Q0P9C5; experimental; PMID:16186480, PMID:19159314, PMID:29386647)

Literature: PMID:16186480, PMID:19159314, PMID:21606362

Enzyme classification: EC 2.4.1.292, GalNAc-alpha-(1->4)-GalNAc-alpha-(1->3)-diNAcBac-PP-undecaprenol alpha-1,4-N-acetyl-D-galactosaminyltransferase
Cross-references: MetaCyc RXN-13276
Rhea entry RHEA:34519.
